Newly understood IAA metabolism pathway
N-glucosyltransferase GbNGT1 from ginkgo complements the auxin metabolic pathway. Qinggang Yin, et al. Hortic Res. 2021;8:229. PMC8558338, F6

The character G in IAA-O-G or IAA-Asp-N-G represents glucoside. The green arrows indicate new branches of the IAA metabolic pathway identified in this study, while the black arrows indicate reported branches in the IAA pathway. IAA-AA indicates IAA-amino acids, including IAA-Asp and IAA-Glu
